Organism: Bos taurus
Source: iPTMnet
Note: the organism is that of the substrates

Substrates (phosphorylation sites) (9):
- GRK1 (G protein-coupled receptor kinase 1): S21 (UniProt); PMID 1527025
- LIPE (lipase E, hormone sensitive type): S552 (UniProt); PMID 3345839
- MIP (major intrinsic protein of lens fiber): S243 (UniProt); PMID 2176601
- NOS3 (nitric oxide synthase 3): S1179 (UniProt); T497 (UniProt); PMID 12384459
- PDC (phosducin): S73 (UniProt); PMID 2394752
- PFKFB2 (6-phosphofructo-2-kinase/fructose-2,6-biphosphatase 2): S467 (UniProt); PMID 2846551
- PPP1R1B (protein phosphatase 1 regulatory inhibitor subunit 1B): T34 (UniProt); PMID 3511054
- PPP1R8 (protein phosphatase 1 regulatory subunit 8): S178 (UniProt); PMID 9407077
- TH (tyrosine hydroxylase): S40 (UniProt); PMID 8096628

Enzyme: PKA
